Reaction: L-Cysteine + O-Succinyl-L-homoserine <-> Succinate + L-Cystathionine (SABIO-RK)

Escherichia coli: cystathionine gamma-synthase (EC 2.5.1.48), metB (P00935). Source: Escherichia coli cystathionine gamma-synthase does not obey ping-pong kinetics. Novel continuous assays for the elimination and substitution reactions (PMID 14503880).
  - L-Cysteine + O-Succinyl-L-homoserine => Succinate + L-Cystathionine; rate law Ping Pong (modified); recombinant; pH 7.8, 25 °C; Ki(L-Cysteine) 0.00033 ± 9e-05 M, kcat/Km(L-Cysteine) 1.06e+06 ± 7e+04 M^-1 s^-1, Km(O-Succinyl-L-homoserine) 0.0025 ± 0.0005 M, kcat/Km(O-Succinyl-L-homoserine) 4.9e+04 ± 9000 M^-1 s^-1, concentration(L-Cysteine) 2.3e-05 to 0.00135 M, kcat 121 ± 5 s^-1, Km(L-Cysteine) 0.00011 ± 1e-05 M, concentration(O-Succinyl-L-homoserine) 0.0001 to 0.0225 M, concentration(unknown compound) 2.5e-08 to 2.5e-07 M
  - L-Cysteine + O-Succinyl-L-homoserine => Succinate + L-Cystathionine; rate law Sequential ordered (modified); recombinant; pH 7.8, 25 °C; concentration(unknown compound) 2.5e-08 to 2.5e-07 M, concentration(O-Succinyl-L-homoserine) 0.0001 to 0.0225 M, kcat/Km(L-Cysteine) 1.2e+06 ± 1e+04 M^-1 s^-1, Ki(L-Cysteine) 0.0002 ± 0.0001 M, kcat 117 ± 5 s^-1, concentration(L-Cysteine) 2.3e-05 to 0.00135 M, kcat/Km(O-Succinyl-L-homoserine) 9.8e+04 M^-1 s^-1, Km(O-Succinyl-L-homoserine) 0.0012 ± 0.0007 M, Km(L-Cysteine) 0.0001 ± 1e-05 M, Ki(O-Succinyl-L-homoserine) 0.002 ± 0.0005 M
  - O-Succinyl-L-homoserine + L-Cysteine => L-Cystathionine + Succinate; rate law Michaelis-Menten (pH-dependent); recombinant; pH 6.6, 25 °C; kcat/Km(O-Succinyl-L-homoserine) 3.8e+04 ± 5000 M^-1 s^-1, concentration(O-Succinyl-L-homoserine) 0.000625 to 0.0212 M, concentration(unknown compound) 2.5e-07 to 2.5e-06 M, pH 6.6 to 9.4, kcat 166 ± 8 s^-1, pKa 7 ± 0.3, concentration(L-Cysteine) 5e-05 to 0.0025 M
Spinacia oleracea: cystathionine gamma-synthase (EC 2.5.1.48), Q7M1J3. Source: Methionine biosynthesis in higher plants. I. Purification and characterization of cystathionine gamma-synthase from spinach chloroplasts (PMID 7840669).
  - O-Succinyl-L-homoserine + L-Cysteine => L-Cystathionine + Succinate; tissue leaf; rate law Michaelis-Menten; pH 7.5, 30 °C; concentration(L-Cysteine) 0.001 M, Km(O-Succinyl-L-homoserine) 0.0133 M